Ortholog: meiotic recombination protein DMC1
KEGG ortholog K10872
Symbol: DMC1

Pathways
Meiosis - yeast (map04113)

Functional classification
KEGG Orthology (KO) > Brite Hierarchies > Protein families: genetic information processing > Chromosome and associated proteins
Chromosome and associated proteins > Eukaryotic type > Meiosis-specific proteins > Others

Genes in model organisms
Homo sapiens (human): DMC1
Mus musculus (house mouse): Dmc1
Saccharomyces cerevisiae (budding yeast): DMC1
Arabidopsis thaliana (thale cress): DMC1
Rattus norvegicus (rat): Dmc1
Danio rerio (zebrafish): dmc1
Schizosaccharomyces pombe (fission yeast): dmc1
Oryza sativa japonica (Japanese rice): 4349763, DMC1

References
Pezza RJ et al. Hop2/Mnd1 acts on two critical steps in Dmc1-promoted homologous pairing. Genes Dev 21:1758-66 (2007) doi:10.1101/gad.1562907
Hayase A et al. A protein complex containing Mei5 and Sae3 promotes the assembly of the meiosis-specific RecA homolog Dmc1. Cell 119:927-40 (2004) doi:10.1016/j.cell.2004.10.031
